Pathway: molybdopterin biosynthesis
Organism: Ralstonia pickettii (strain 12J)

Class: Cofactor biosynthesis

Member: Cyclic pyranopterin monophosphate synthase, gene moaC (Rpic_0481), UniProt B2UGE9, EC 4.6.1.17
  (8S)-3',8-cyclo-7,8-dihydroguanosine 5'-triphosphate = cyclic pyranopterin phosphate + diphosphate [RHEA:49580]
  Evidence for the pathway: by sequence model
